Reaction: Oligosaccharides (MNXM727758) = Polysaccharide (MNXM77759) + H2O (WATER)
Not balanced or not checked.
Compounds:
- Oligosaccharides (MNXM727758; seedM:cpd27724)
- Polysaccharide (MNXM77759; keggC:C00420), C18H32O16, charge 0, SMILES OCC1OC(OC2C(CO)OC(OC3C(CO)OC(O)C(O)C3O)C(O)C2O)C(O)C(O)C1O
- H2O (WATER; mnx:WATER), H2O, charge 0, SMILES [H]O[H]

The same reaction in each source database:
- ModelSEED: H2O + Polysaccharides = Oligosaccharides

Names: limit dextrinase; 3.2.1.142-RXN.c; R-enzyme; amylopectin-1,6-glucosidase; dextrin 6-alpha-glucanohydrolase; dextrin alpha-1,6-glucanohydrolase
EC numbers: 3.2.1.142 (limit dextrinase)
Source identifiers: ModelSEED rxn17923
MetaNetX MNXR174332
